Reaction catalysed:
- dihydroxyacetone phosphate + an acyl-CoA = a 1-acylglycerone 3-phosphate + CoA
Rhea reactions: dihydroxyacetone phosphate + an acyl-CoA = a 1-acylglycerone 3-phosphate + CoA (RHEA:17657)
Pathways recorded on its proteins:
- Membrane lipid metabolism; glycerophospholipid metabolism (5)
- Phospholipid metabolism; CDP-diacylglycerol biosynthesis; CDP-diacylglycerol from sn-glycerol 3-phosphate (2)

Swiss-Prot proteins (7 in 6 organisms):
- Bos taurus (Bovine): GNPAT (A4IF87)
- Homo sapiens (Human): GNPAT (O15228)
- Mus musculus (Mouse): Gnpat (P98192)
- Oryctolagus cuniculus (Rabbit): GNPAT (G1SPE9)
- Rattus norvegicus (Rat): Gnpat (Q9ES71)
- Saccharomyces cerevisiae (strain ATCC 204508 / S288c) (Baker's yeast): SCT1 (P32784), GPT2 (P36148)

This is EC 2.3.1.42, glycerone-phosphate O-acyltransferase.
Other names: dihydroxyacetone phosphate acyltransferase
Class: Transferases (EC 2.-.-.-) > Acyltransferases (EC 2.3.-.-) > Transferring groups other than amino-acyl groups (EC 2.3.1.-)
Comments:
- Uses CoA derivatives of palmitate, stearate, and oleate, with highest activity on palmitoyl-CoA.
